Organism: Mus musculus
Assembly: Heterodimer

Components:
1. Cdk2 (Cyclin-dependent kinase 2, UniProt P97377), 1 copy
2. Ccne2 (G1/S-specific cyclin-E2, UniProt Q9Z238), 1 copy

EC: 2.7.11.22
Evidence: biological system reconstruction evidence based on orthology evidence used in manual assertion (ECO:0005544)
References: PMID 15838514

Complex: Cyclin E2-CDK2 complex
Complex Portal accession: CPX-2082

Required for G1 to S phase transition of the mitotic cell cycle. Hyper-phosphorylation of Rb proteins by cyclin E:CDK2 complexes leads to their inactivation which allows transcription of E2F-controlled genes such as cyclin E1 itself. Additional substrates include the p27 cell cycle inhibitor and the NPAT/p220 transcription factor Complex formation enables substrate binding to the kinase.

Gene Ontology: cyclin E2-CDK2 complex (GO:0097135); G1/S transition of mitotic cell cycle (GO:0000082)